superpathway of L-cysteine biosynthesis (mammalian)

Organisms with evidence: Rattus norvegicus, Homo sapiens, Helicobacter pylori 26695, Saccharomyces cerevisiae, Arabidopsis thaliana, Oryza sativa, Escherichia coli str. K-12 substr. MG1655, Bacillus subtilis, Catharanthus roseus
Source: MetaCyc
The source copy stores no step order; order and directions below are inferred from shared metabolites.

Identifier: PWY-6292
Pathway class: L-cysteine Biosynthesis
Sub-pathways: L-cysteine biosynthesis III (from L-homocysteine); L-methionine degradation I (to L-homocysteine)
Linked pathways: L-serine -> L-serine biosynthesis I
Expected taxonomic range: Opisthokonta; Archaea; Bacteria

Steps:
1. S-adenosyl-L-homocysteine + H2O => L-homocysteine + adenosine (EC 3.13.2.1; ADENOSYLHOMOCYSTEINASE-RXN)
   enzyme: S-adenosylhomocysteine hydrolase, gene not recorded; inhibited by inosine, adenosine, p-hydroxymercuribenzoate (irreversible), N-ethylmaleimide (irreversible), L-homocysteine
   enzyme: S-adenosylhomocysteine hydrolase [Rattus norvegicus], encoded by Ahcy (P10760); inhibited by L-homocysteine (competitive)
   enzyme: adenosylhomocysteinase [Homo sapiens], encoded by AHCY (P23526)
2. L-serine + L-homocysteine <=> L-cystathionine + H2O (EC 4.2.1.22; CYSTATHIONINE-BETA-SYNTHASE-RXN)
   enzyme: cystathionine β-synthase [Helicobacter pylori], encoded by cysK (HP_0107)
   enzyme: cystathionine β-synthase [Homo sapiens], encoded by CBS (P35520); cofactors: heme c, pyridoxal 5'-phosphate; activated by S-adenosyl-L-methionine
   enzyme: cystathionine β-synthase [Saccharomyces cerevisiae], encoded by CYS4 (YGR155W); cofactors: pyridoxal 5'-phosphate
   enzyme: cystathionine β-synthase [Rattus norvegicus], encoded by Cbs (P32232); cofactors: pyridoxal 5'-phosphate; activated by hydroxylamine
3. L-cystathionine + H2O => L-cysteine + 2-oxobutanoate + ammonium (EC 4.4.1.1; RXN-15130)
   enzyme: cystathionine γ-lyase [Saccharomyces cerevisiae], encoded by CYS3 (YAL012W); cofactors: pyridoxal 5'-phosphate
   enzyme: cystathionine γ-lyase [Rattus norvegicus], encoded by Cth (P18757)
   enzyme: cystathionine γ-lyase [Homo sapiens], encoded by CTH (P32929); cofactors: pyridoxal 5'-phosphate
4. ATP + L-methionine + H2O => S-adenosyl-L-methionine + phosphate + diphosphate (EC 2.5.1.6; S-ADENMETSYN-RXN)
   enzyme: methionine adenosyltransferase, gene not recorded; cofactors: Co2+, Mn2+, Mg2+; activated by ammonium, K+; inhibited by GTP, cycloleucine, diphosphate, phosphate, S-adenosyl-L-methionine, ADP, L-ethionine, CTP, triphosphate
   enzyme: methionine adenosyltransferase [Saccharomyces cerevisiae], encoded by sam2 (YDR502C)
   enzyme: methionine adenosyltransferase [Saccharomyces cerevisiae], encoded by sam1 (YLR180W); cofactors: Mg2+, K+; activated by S-adenosyl-L-methionine; inhibited by GTP (competitive), cycloleucine (competitive), diphosphate (competitive), triphosphate (competitive), S-adenosyl-L-methionine, (2S)-2-aminohex-4-ynoate (competitive), trifluoromethionine (competitive), (2S,4Z)-2-aminohex-4-enoate (competitive)
   enzyme: S-adenosylmethionine synthase [Homo sapiens], encoded by MAT2B (MSTP045) + MAT2A (P31153)
   enzyme: methionine adenosyltransferase [Helicobacter pylori], encoded by metK (HP_0197); cofactors: Mg2+
   enzyme: methionine adenosyltransferase [Rattus norvegicus], encoded by Mat1a (P13444); inhibited by diphosphate, S-adenosyl-L-methionine
   enzyme: S-adenosylmethionine synthetase [Homo sapiens], encoded by MAT1A (Q00266)
   enzyme: methionine adenosyltransferase [Arabidopsis thaliana], encoded by SAM1 (At1g02500)
   enzyme: methionine adenosyltransferase [Oryza sativa], encoded by SAMS2 (Os01g0323600)
   enzyme: methionine adenosyltransferase [Escherichia coli], encoded by metK (b2942); cofactors: K+, Mg2+; inhibited by diimidotriphosphate (competitive), adenylyl-imidodiphosphate (competitive), UO2+, phosphate (noncompetitive), diphosphate (noncompetitive), triphosphate (competitive), L-norleucine, S-adenosyl-L-methionine (competitive), 3-(sulfanylcarbamoyl)-L-alanine (competitive); located in cytosol
   enzyme: S-adenosylmethionine synthetase [Bacillus subtilis], encoded by metK (BSU30550); cofactors: Mg2+; activated by K+ (allosteric)
   enzyme: methionine adenosyltransferase [Catharanthus roseus], encoded by SAMS1; located in cytoplasm
5. S-adenosyl-L-methionine + a demethylated methyl donor => S-adenosyl-L-homocysteine + a methylated methyl donor + H+ (EC 2.1.1.-; RXN-7605)
   no enzyme is linked to this step in the database

Genes (19): Ahcy, AHCY, cysK, CBS, CYS4, Cbs, CYS3, Cth, CTH, sam2, sam1, MAT2B, MAT2A, metK, Mat1a, MAT1A, SAM1, SAMS2, SAMS1
